ammonium (Homo sapiens): relations recorded in Recon X
These relations were computed from reaction records, so a cited paper may support only one of the underlying steps.

ammonium is produced from (2Z,4E)-2-aminomuconate(2-); (6S)-5,6,7,8-tetrahydrofolate(2-) [PMID 15355973]; 1,4-butanediammonium [PMID 6403048, 9119395, 12072962, 15795708, 17006978]; 2'-deoxyadenosine [PMID 3182793, 12381379, 15016824]; 2'-deoxycytidine [PMID 7923172, 8001985, 8422236, 14744791, 15087440, 15689149]; 2'-deoxycytosine 5'-monophosphate(2-) [PMID 7642519, 7685356, 8448179]; 2-aminoacrylic acid [PMID 500639]; 2-oxoglutaramate [PMID 319948, 894284, 3003502, 4436326, 5114531]; 2-phenylethanaminium [PMID 8920635, 9653080, 10389141, 15035803]; 3-hydroxykynurenamine [PMID 8920635, 9653080, 15035803]; 3-methoxytyramine [PMID 10867119]; 3-ureidoisobutyric acid [PMID 5773299, 11508704]; 5-formimidoyltetrahydrofolate(2-) [PMID 14697341]; 5-hydroxykynurenamine [PMID 8920635, 9653080, 15035803]; D-alanine [PMID 9153402]; D-argininium(1+) [PMID 8103425, 9153402]; D-aspartate(1-) [PMID 9820813, 12209855]; D-glucopyranose [PMID 8384451, 11946414]; D-glucosamine 6-phosphate [PMID 9714720]; D-ornithinium(1+) [PMID 8103425, 9153402]; L-Normetanephrine [PMID 8920635, 9653080, 15035803]; L-asparagine [PMID 4311065, 4894450, 11984834]; L-cystathionine [PMID 10727430, 15189131]; L-cysteine [PMID 629532, 10212249]; L-cystine [PMID 15189131].
ammonium is produced from L-glutamate(1-) [PMID 429360, 3368458, 11903050, 12054821, 12324473]; L-glutamine [PMID 10719215, 12579526]; L-histidine [PMID 8530107]; L-lysinium(1+) [PMID 6811962, 10485319, 10772957]; L-selenocystathionine [PMID 6461656]; L-serine [PMID 4433562]; L-threonine [PMID 12361482]; N(tele)-methylhistaminium [PMID 8920635, 9653080, 12072962, 15035803]; N-acetylputrescinium [PMID 4156831]; N-carbamoyl-beta-alaninate [PMID 10542323, 12450676, 15385443]; N-methylputrescinium(2+) [PMID 2051998, 3111885]; NMN(-) [PMID 7021549]; O-phosphonatoethanaminium(1-) [PMID 5498429]; S(8)-aminomethyldihydrolipoylprotein [PMID 15355973]; adenosine [PMID 3182793, 12381379, 15016824]; adenosine 5'-monophosphate [PMID 1400401, 2345176]; ammonioacetone [PMID 10328770, 12878330]; carbamoyl phosphate(2-) [PMID 175068, 2893372, 3886433, 4347313, 7248316, 8384451 and 2 more]; cytidine [PMID 7923172, 8001985, 8422236, 14744791, 15087440, 15689149]; cytosine; dopaminium(1+) [PMID 8920635, 9653080, 15035803]; glycine [PMID 9038835]; guanine [PMID 10075721, 19470646]; guanosine [PMID 10348987, 14725335]; guanosine 5'-monophosphate(2-) [PMID 218932, 8188226, 12009299, 12669231, 16359702].
ammonium is produced from histaminium [PMID 8920635, 9653080, 10344773, 15035803]; methylammonium [PMID 9131641, 11136547, 14715500]; noradrenaline [PMID 8920635, 9653080, 15035803]; porphobilinogen(1-) [PMID 2875434, 7354069, 12773194]; pyridoxamine 5'-phosphate(1-) [PMID 6380540]; pyridoxaminium(1+) [PMID 6088736, 9601034]; serotonin(1+) [PMID 2764901, 6408492, 8920635, 9653080, 11134050, 15035803]; spermidine(3+) [PMID 7040832, 10047787]; spermine monoaldehyde(+3) [PMID 7040832, 10047787]; spermine(4+) [PMID 7040832, 10047787]; trimethylenediaminium [PMID 8920635, 9653080, 15035803]; tryptaminium [PMID 8920635, 9653080, 9924972, 15035803]; tyraminium [PMID 8255365, 11336106, 14697899].
ammonium is used to produce (6S)-5,6,7,8-tetrahydrofolate(2-) [PMID 7916605]; 1,4-butanediammonium [PMID 6403048, 12072962, 15795708, 17006978]; 2'-deoxycytosine 5'-monophosphate(2-) [PMID 7642519, 7685356]; CTP(4-); L-cysteine [PMID 629532, 10212249]; L-glutamate(1-) [PMID 429360, 3368458, 11903050, 12054821, 12324473]; L-glutamine; NMN(-) [PMID 7021549]; adenosine 5'-monophosphate [PMID 6260205, 6698284, 7559506, 7706277, 8089153]; carbamoyl phosphate(2-) [PMID 175068, 2893372, 3886433, 4347313, 6249820, 7248316 and 3 more]; glycine [PMID 7916605]; guanosine [PMID 10348987, 14725335]; guanosine 5'-monophosphate(2-) [PMID 6260205, 6698284, 7559506, 7706277, 8089153, 12009299 and 1 more]; pyridoxamine 5'-phosphate(1-) [PMID 6380540]; pyridoxaminium(1+) [PMID 6088736, 9601034].
ammonium reacts with (6R)-5,10-methylenetetrahydrofolate(2-) [PMID 7916605]; 2-oxoglutarate(2-) [PMID 429360, 3368458, 11903050, 12054821, 12324473]; 4-(2-amino-3-hydroxyphenyl)-4-oxobutanoic acid O-glucoside [PMID 10409626]; 4-ammoniobutanal [PMID 6403048, 12072962, 15795708, 17006978]; 5'-xanthylate(2-) [PMID 6260205, 6698284, 7559506, 7706277, 8089153]; IMP(2-) [PMID 12009299, 12669231]; L-glutamate(1-) [PMID 16267323, 18005987]; UTP(4-); carbon dioxide [PMID 175068, 2893372, 3886433, 4347313, 7248316, 7916605 and 1 more]; dUMP(2-) [PMID 7642519, 7685356]; hydrogen peroxide [PMID 6088736, 6380540, 6403048, 9601034, 12072962, 15795708 and 1 more]; hydrogencarbonate [PMID 6249820, 10347186, 12853138]; hydrosulfide [PMID 629532, 10212249]; nicotinate D-ribonucleotide(2-) [PMID 7021549]; pyridoxal [PMID 6088736, 9601034]; pyridoxal 5'-phosphate(2-) [PMID 6380540]; pyruvate [PMID 629532, 10212249]; xanthosine [PMID 10348987, 14725335].